Curated chemical-gene interactions, Comparative Toxicogenomics Database
Organism: Xenopus laevis

Interactions in context:
- the compound inhibits the reaction [[6-fluorotestosterone co-treated with Norgestrel] binds to and results in increased activity of AR.L protein] (PMID 33049310)
- the compound binds to and results in increased activity of ESR1.L protein (PMID 33049310)
- the compound binds to and results in increased activity of ESR2.L protein (PMID 33049310)

Compound: 4-phenylphenol (MeSH C019046)
